Enzyme: O-phosphoserine sulfhydrylase
EC 2.5.1.65
Class: Transferases > Transferring alkyl or aryl groups, other than methyl groups > Transferring alkyl or aryl groups, other than methyl groups (only sub-subclass identified to date)
Systematic name: O-phospho-L-serine:hydrogen-sulfide 2-amino-2-carboxyethyltransferase
Also called: O-phosphoserine(thiol)-lyase

Reaction
* O-phospho-L-serine + hydrogen sulfide = L-cysteine + phosphate

Reactions in KEGG
* O-Phospho-L-serine + Hydrogen sulfide <=> L-Cysteine + Orthophosphate (R07274)
* O-Acetyl-L-serine + Hydrogen sulfide <=> L-Cysteine + Acetate (R00897)

Substrates
* O-phospho-L-serine; hydrogen sulfide

Products
* L-cysteine; phosphate

Pathways
* Cysteine and methionine metabolism (map00270)
* Sulfur metabolism (map00920)
* Metabolic pathways (map01100)
* Biosynthesis of secondary metabolites (map01110)
* Microbial metabolism in diverse environments (map01120)

Comment
* A pyridoxal-phosphate protein. The enzyme from Aeropyrum pernix acts on both O-phospho-L-serine and O3-acetyl-L-serine, in contrast with EC 2.5.1.47, cysteine synthase, which acts only on O3-acetyl-L-serine.

Orthologs
* cysteine synthase / O-phosphoserine sulfhydrylase / cystathionine beta-synthase (cysO, K10150)

History
* EC 2.5.1.65 created 2004

References
* Mino K and Ishikawa K. A novel O-phospho-L-serine sulfhydrylation reaction catalyzed by O-acetylserine sulfhydrylase from Aeropyrum pernix K1. FEBS Lett 551:133-8 (2003) PMID:12965218
* Mino K and Ishikawa K. Characterization of a novel thermostable O-acetylserine sulfhydrylase from Aeropyrum pernix K1. J Bacteriol 185:2277-84 (2003) PMID:12644499
* Mino K et al. Crystallization and preliminary X-ray diffraction analysis of O-acetylserine sulfhydrylase from Aeropyrum pernix K1. Acta Crystallogr D Biol Crystallogr 59:338-40 (2003) PMID:12554945
